# beat-IV
Organism: Drosophila melanogaster

Ligands in cell-cell communication lists:
1. side-VII: listed by FlyPhoneDB2; high rank; annotation